Brain-derived neurotrophic factor (BDNF) -TrKB signaling modulates cancer-endothelial cells interaction and affects the outcomes of triple negative breast cancer
Brain-derived neurotrophic factor (BDNF) -TrKB signaling modulates cancer-endothelial cells interaction and affects the outcomes of triple negative breast cancer. Yi-Fang Tsai, et al. PLoS One. 2017;12(6):e0178173. PMC5467823, Fig 6

MDA-MB-231 cells (4 X105 / well) cultured with low serum medium were treated with brain-derived neurotrophic factor (BDNF) (50 μg/mL), followed by RNA extraction and analysis of gene expression by oligonucleotide microarray assay. Then, the possible BDNF-related pathway was analyzed using Ingenuity pathway analysis (IPA). The metalloprotease network (A) and the calmodulin (B) network were modulated by BDNF treatment.

Text mining of the figure suggests these Homo sapiens genes: ECE2, ADAMTS7, PLN, ADAM20, BCL2A1, ADAM22, IL36G, ADAM30, ADAMTS9, ROR2, ADAM29, CFLAR, ADAM18, ADAMTS2, ADAM21, ADAMTS6, MMP21, ADAM11, ERAP2
